trehalose degradation II (cytosolic)

Organism: Arabidopsis thaliana
Source: AraCyc PMN 17

Identifier: PWY0-1182
Pathway class: Trehalose Degradation
Linked pathways: β-D-glucose 6-phosphate -> glycolysis I (from glucose 6-phosphate); α,α-trehalose -> trehalose biosynthesis I
References: PMID 11161063, 15667325, 9008394, 12118885, 2820965, 1825082, 8892826, 8444853, 15128531

Summary:
Supporting evidence for this pathway in Arabidopsis thaliana col: This pathway is on the list of Accept-If-Predicted Pathways (AIPP) generated for the COMET project, which includes pathways that are present widely throughout the plant kingdom. The AIPP list contains pathways that are automatically accepted if they are predicted for any plant species database. However, AIPP pathways are not automatically imported into databases if they are not predicted by the Pathologic program. Summary from MetaCyc: General Background There are several alternative pathways for the degradation of trehalose. Depending on the organism, trehalose may enter the cell either through a permease, in which case it remains unmodified, or it may be transported by a phosphotransferase system (PTS), resulting in the phoshorylated trehalose-6-phosphate form. Degradation then proceeds by different mechanisms: Unmodified trehalose may be degraded by a hydrolyzing trehalase (see trehalose degradation II (cytosolic)), or it may be split by the action of a trehalose phosphorylase (see trehalose degradation IV and trehalose degradation V). Likewise, trehalose-6-phosphate may be either hydrolyzed by trehalose-6-phosphate hydrolase (see trehalose degradation I (low osmolarity)) or it could be attacked by a trehalose-6-phosphate phosphorylase (see trehalose degradation III). In insects, trehalose is produced from fat body glycogen and is released into the hemolymph. In many insects, trehalose serves as an extracellular source of sugar via the action of trehalase, an enzyme widely distributed in insect tissues (reviewed in [PMID 19725772]). About This Pathway Trehalase enzymes hydrolyze a molecule of α,α-trehalose into two molecules of glucose. Escherichia coli can grow with trehalose as the sole carbon source, and employs different pathways for its degradation under different osmolarity conditions. Under high osmotic conditions external trehalose is hydrolyzed by periplasmic trehalase (TreA) [PMID 2820965]. The resulting glucose molecules are then transported back into the cytoplasm through the glucose PTS [PMID 1825082] (see trehalose degradation VI (periplasmic)). A second trehalase, the cytoplasmic trehalase (TreF), is active during the transition period between high and low osmolarity. As the cells are shifting their metabolism to adjust to low osmolarity, TreF removes the internal pool of trehalose. The relatively low enzymatic activity of TreF is low enough not to compromise the biosynthesis of trehalose during high osmolarity, yet is sufficient to degrade the accumulated trehalose after the return to normal conditions, when no more biosynthesis occurrs [PMID 8892826]. This trehalose degradation pathway is also used by the yeast Saccharomyces cerevisiae. This organism also has a cytoplasmic and a periplasmic trehalase enzymes [PMID 8444853]. Nth1p, the cytoplasmic enzyme, is required for the hydrolysis of intracellular trehalose, while Ath1p, the periplasmic enzyme, hydrolyzes extracellular trehalose [PMID 15128531].

Steps:
1. α,α-trehalose + H2O => β-D-glucopyranose + α-D-glucopyranose (EC 3.2.1.28; TREHALA-RXN)
   enzyme: trehalase, encoded by TRE1 (AT4G24040); located in plasma membrane (sensu Viridiplantae)
   enzyme: alpha,alpha-trehalase, encoded by AT1G35910
2. D-glucopyranose + ATP => D-glucopyranose 6-phosphate + ADP + H+ (EC 2.7.1.1, 2.7.1.2; GLUCOKIN-RXN)
   enzyme: hexokinase, encoded by AT1G47845, AT5G62573
   enzyme: hexokinase, encoded by HXK2 (AT2G19860); evidence: PMID 9014361, 10402427. Note: The Arabidopsis thaliana gene HXK2 was selected for its ability to complement the phenotype of the hxk1 hxk2 yeast double mutant, which completely lacks hexokinase (HXK) activity. The gene allowed the recombinant yeast strains to grown on media supplemented with fructose [PMID 9014361]. In spite of their ability to confer fructose utilization to the recombinant yeast, the enzyme encoded by this gene is unlikely to be a fructokinase as it is able to phosphorylate glucose (data not shown in [PMID 9014361]). A later study showed that its paralog Hexokinase-1 was indeed able to catalyze the phosphorylation of both glucose and fructose [PMID 10402427], although the enzyme shows a definite preference for the former. This, however, has not been demonstrated for the enzyme encoded by HXK2.
   enzyme: glucokinase, encoded by AT4G37840, AT3G20040, AT1G50460
   enzyme: hexokinase, encoded by HXK1 (AT4G29130); evidence: PMID 10402427, 9014361, 16376570. Note: The Arabidopsis thaliana gene HXK1 was selected for its ability to complement the phenotype of the hxk1 hxk2 yeast double mutant, which completely lacks hexokinase (HXK) activity. The gene allowed the recombinant yeast strains to grown on media supplemented with fructose [PMID 9014361]. In spite of their ability to confer fructose utilization to the recombinant yeast, the enzyme encoded by this gene is unlikely to be a fructokinase as it is able to phosphorylate glucose (data not shown [PMID 9014361]). However, a later study showed that the enzyme was indeed able to catalyze the phosphorylation of both glucose and fructose [PMID 10402427], although the enzyme shows a definite preference for the former.
   enzyme: glucokinase//fructokinase, encoded by AT1G47840

Genes (10): TRE1, TPPD, AT1G47845, HXK2, HKL3, ATHXK4, AT5G62573, HKL1, HXK1, HXK3
